iEC1364_W: Lipopolysaccharide Biosynthesis / Recycling
Organism: Escherichia coli W
67 reactions and 49 genes.
The model file names no subsystems; reactions are grouped by the subsystem or pathway that their identifiers have in BiGG, VMH, KEGG or MetaCyc, so a group may be only a fragment of its pathway.

1. Enterobacterial common antigen (x4) core oligosaccharide lipid A transport via ABC system (periplasm to extracellular)
   ATP [cytosol] + (enterobacterial common antigen)x4 core oligosaccharide lipid A [periplasm] + H2O [cytosol] => ADP [cytosol] + (enterobacterial common antigen)x4 core oligosaccharide lipid A [extracellular space] + H+ [cytosol] + Phosphate [cytosol]
   Genes: lptA and lptB and lptC and lptF and lptG

2. Enterobacterial common antigen transferase (flippase, cytoplasm to periplasm)
   Undecaprenyl-diphospho N-acetylglucosamine-N-acetylmannosaminuronate-N-acetamido-4,6-dideoxy-D-galactose [cytosol] => Undecaprenyl-diphospho N-acetylglucosamine-N-acetylmannosaminuronate-N-acetamido-4,6-dideoxy-D-galactose [periplasm]
   Genes: wzxE

3. Enterobacterial common antigen polymerase (periplasm)
   2 Undecaprenyl-diphospho N-acetylglucosamine-N-acetylmannosaminuronate-N-acetamido-4,6-dideoxy-D-galactose => (enterobacterial common antigen)x2 undecaprenyl-diphosphate + H+ + Undecaprenyl diphosphate  (periplasm)
   Genes: wzyE and wzzE

4. Enterobacterial common antigen polymerase (periplasm)
   (enterobacterial common antigen)x2 undecaprenyl-diphosphate + Undecaprenyl-diphospho N-acetylglucosamine-N-acetylmannosaminuronate-N-acetamido-4,6-dideoxy-D-galactose => (enterobacterial common antigen)x3 undecaprenyl-diphosphate + H+ + Undecaprenyl diphosphate  (periplasm)
   Genes: wzyE and wzzE

5. Enterobacterial common antigen polymerase (periplasm)
   (enterobacterial common antigen)x3 undecaprenyl-diphosphate + Undecaprenyl-diphospho N-acetylglucosamine-N-acetylmannosaminuronate-N-acetamido-4,6-dideoxy-D-galactose => (enterobacterial common antigen)x4 undecaprenyl-diphosphate + H+ + Undecaprenyl diphosphate  (periplasm)
   Genes: wzyE and wzzE

6. Lipid A core kinase (periplasm)
   Core oligosaccharide lipid A + Undecaprenyl diphosphate => Core oligosaccharide lipid A diphosphate + Undecaprenyl phosphate  (periplasm)
   Genes: lpxT

7. Core oligosaccharide lipid A diphosphate transport via ABC system (periplasm to extracellular)
   ATP [cytosol] + Core oligosaccharide lipid A diphosphate [periplasm] + H2O [cytosol] => ADP [cytosol] + Core oligosaccharide lipid A diphosphate [extracellular space] + H+ [cytosol] + Phosphate [cytosol]
   Genes: lptA and lptB and lptC and lptF and lptG

8. Undecaprenyl phosphate transport (cytoplasm to periplasm)
   Undecaprenyl phosphate [periplasm] => Undecaprenyl phosphate [cytosol]

9. Undecaprenyl phosphate-L-Ara4FN transferase
   Undecaprenyl phosphate + Uridine 5''-diphospho-{beta}-4-deoxy-4-formamido-L-arabinose => Undecaprenyl phosphate-4-amino-4-formyl-L-arabinose + UDP  (cytosol)
   Genes: arnC

10. Undecaprenyl phosphate-L-Ara4FN formylase
   H2O + Undecaprenyl phosphate-4-amino-4-formyl-L-arabinose => Formate + Undecaprenyl phosphate-4-amino-4-deoxy-L-arabinose  (cytosol)
   Genes: arnD

11. Transport (cytoplasm to periplasm)
   Undecaprenyl phosphate-4-amino-4-deoxy-L-arabinose [cytosol] => Undecaprenyl phosphate-4-amino-4-deoxy-L-arabinose [periplasm]
   Genes: arnE and arnF

12. 4-amino-4-deoxy-L-arabinotransferase (LPS lipid A modification, periplasmic face of membrane))
   Core oligosaccharide lipid A + Undecaprenyl phosphate-4-amino-4-deoxy-L-arabinose => 4-Amino-4-deoxy-L-arabinose modified core oligosaccharide lipid A + Undecaprenyl phosphate  (periplasm)
   Genes: arnT

13. Arabinose modified core oligosaccharide lipid A transport via ABC system (periplasm to extracellular)
   4-Amino-4-deoxy-L-arabinose modified core oligosaccharide lipid A [periplasm] + ATP [cytosol] + H2O [cytosol] => 4-Amino-4-deoxy-L-arabinose modified core oligosaccharide lipid A [extracellular space] + ADP [cytosol] + H+ [cytosol] + Phosphate [cytosol]
   Genes: lptA and lptB and lptC and lptF and lptG

14. Glucosyltransferase I (LPS core synthesis)
   Inner core oligosaccharide lipid A (E coli) + UDPglucose => Glucosyl-inner core oligosaccharide lipid A + H+ + UDP  (cytosol)
   Genes: waaG

15. Glucosyltransferase II (LPS core synthesis)
   Galactosyl-glucosyl-inner core oligosaccharide lipid A + UDPglucose => Glucosyl-galactosyl-glucosyl-inner core oligosaccharide lipid A + H+ + UDP  (cytosol)
   Genes: waaO

16. KDO(2)-lipid IV A transport via ABC system (periplasm to extracellular)
   ATP [cytosol] + H2O [cytosol] + KDO(2)-lipid IV(A) [periplasm] => ADP [cytosol] + H+ [cytosol] + KDO(2)-lipid IV(A) [extracellular space] + Phosphate [cytosol]
   Genes: lptA and lptB and lptC and lptF and lptG

17. 3-deoxy -D-manno-octulosonic -acid 8-phosphate synthase, EC 2.5.1.55
   D-Arabinose 5-phosphate + H2O + Phosphoenolpyruvate => 3-Deoxy-D-manno-octulosonate 8-phosphate + Phosphate  (cytosol)
   Genes: kdsA

18. 3-deoxy-manno-octulosonate-8-phosphatase, EC 3.1.3.45
   H2O + 3-Deoxy-D-manno-octulosonate 8-phosphate => 3-Deoxy-D-manno-2-octulosonate + Phosphate  (cytosol)
   Genes: kdsC

19. 3-deoxy-manno-octulosonate cytidylyltransferase, EC 2.7.7.38
   CTP + 3-Deoxy-D-manno-2-octulosonate => CMP-3-deoxy-D-manno-octulosonate + Diphosphate  (cytosol)
   Genes: kdsB

20. 3-deoxy-D-manno-octulosonic acid transferase, EC 2.4.99.12
   CMP-3-deoxy-D-manno-octulosonate + 2,3,2'3'-Tetrakis(beta-hydroxymyristoyl)-D-glucosaminyl-1,6-beta-D-glucosamine 1,4'-bisphosphate => CMP + H+ + KDO-lipid IV(A)  (cytosol)
   Genes: waaA

21. 3-deoxy-D-manno-octulosonic acid transferase, EC 2.4.99.13
   CMP-3-deoxy-D-manno-octulosonate + KDO-lipid IV(A) => CMP + H+ + KDO(2)-lipid IV(A)  (cytosol)
   Genes: waaA

22. Endotoxin Synthesis (lauroyl transferase), EC 2.3.1.241
   Dodecanoyl-ACP (n-C12:0ACP) + KDO(2)-lipid IV(A) => Acyl carrier protein + KDO(2)-lipid IV(A) with laurate  (cytosol)
   Genes: lpxL

23. UDP-N-acetylglucosamine acyltransferase, EC 2.3.1.129
   (R)-3-Hydroxytetradecanoyl-[acyl-carrier protein] + UDP-N-acetyl-D-glucosamine <=> Acyl carrier protein + UDP-3-O-(3-hydroxytetradecanoyl)-N-acetylglucosamine  (cytosol)
   Genes: acpP and lpxA

24. UDP-3-O-acetylglucosamine deacetylase, EC 3.5.1.108
   H2O + UDP-3-O-(3-hydroxytetradecanoyl)-N-acetylglucosamine => Acetate + UDP-3-O-(3-hydroxytetradecanoyl)-D-glucosamine  (cytosol)
   Genes: lpxC

25. UDP-3-O-(3-hydroxymyristoyl)glucosamine acyltransferase, EC 2.3.1.191
   (R)-3-Hydroxytetradecanoyl-[acyl-carrier protein] + UDP-3-O-(3-hydroxytetradecanoyl)-D-glucosamine => Acyl carrier protein + H+ + UDP-2,3-bis(3-hydroxytetradecanoyl)glucosamine  (cytosol)
   Genes: lpxD

26. Lipid A disaccaride synthase, EC 2.4.1.182
   2,3-Bis(3-hydroxytetradecanoyl)-beta-D-glucosaminyl 1-phosphate + UDP-2,3-bis(3-hydroxytetradecanoyl)glucosamine => H+ + Lipid A Disaccharide + UDP  (cytosol)
   Genes: lpxB

27. Tetraacyldisaccharide 4'kinase, EC 2.7.1.130
   ATP + Lipid A Disaccharide => ADP + H+ + 2,3,2'3'-Tetrakis(beta-hydroxymyristoyl)-D-glucosaminyl-1,6-beta-D-glucosamine 1,4'-bisphosphate  (cytosol)
   Genes: lpxK

28. UDP-sugar hydrolase, EC 3.6.1.54
   H2O + UDP-2,3-bis(3-hydroxytetradecanoyl)glucosamine => 2 H+ + 2,3-Bis(3-hydroxytetradecanoyl)-beta-D-glucosaminyl 1-phosphate + UMP  (cytosol)
   Genes: lpxH

29. Endotoxin Synthesis (myristoyl transferase), EC 2.3.1.243
   KDO(2)-lipid IV(A) with laurate + Myristoyl-ACP (n-C14:0ACP) => Acyl carrier protein + KDO(2)-lipid (A)  (cytosol)
   Genes: lpxM

30. Heptosyltransferase I (LPS core synthesis), EC 2.4
   ADP-L-glycero-D-manno-heptose + KDO(2)-lipid (A) => ADP + H+ + Heptosyl-kdo2-lipidA  (cytosol)
   Genes: waaC

31. Heptosyltransferase II (LPS core synthesis), EC 2
   ADP-L-glycero-D-manno-heptose + Heptosyl-kdo2-lipidA => ADP + H+ + Heptosyl-heptosyl-kdo2-lipidA  (cytosol)
   Genes: waaF

32. LPS heptose kinase I (LPS core synthesis)
   ATP + Heptosyl-heptosyl-kdo2-lipidA => ADP + H+ + Phospho-heptosyl-heptosyl-kdo2-lipidA  (cytosol)
   Genes: waaP

33. Heptosyltransferase III (LPS core synthesis)
   ADP-L-glycero-D-manno-heptose + Phospho-heptosyl-heptosyl-kdo2-lipidA => ADP + H+ + Heptosyl-phospho-heptosyl-heptosyl-kdo2-lipidA  (cytosol)
   Genes: waaQ

34. LPS heptose kinase II (LPS core synthesis)
   ATP + Heptosyl-phospho-heptosyl-heptosyl-kdo2-lipidA => ADP + H+ + Phospho-heptosyl-phospho-heptosyl-heptosyl-kdo2-lipidA  (cytosol)
   Genes: waaY

35. LPS heptose kinase II  LPS core synthesis
   ATP + Heptosyl-phospho-heptosyl-heptosyl-kdo2-lipidA => ADP + H+ + R1 inner core oligosaccharide lipid A E coli  (cytosol)
   Genes: waaY

36. Lipid A transport via ABC system (periplasm)
   ATP [cytosol] + H2O [cytosol] + KDO(2)-lipid (A) [cytosol] => ADP [cytosol] + H+ [cytosol] + KDO(2)-lipid (A) [periplasm] + Phosphate [cytosol]
   Genes: msbA

37. Lipid A transport via ABC system (periplasm to extracellular)
   ATP [cytosol] + H2O [cytosol] + KDO(2)-lipid (A) [periplasm] => ADP [cytosol] + H+ [cytosol] + KDO(2)-lipid (A) [extracellular space] + Phosphate [cytosol]
   Genes: lptA and lptB and lptC and lptF and lptG

38. Lipid A:hexadecanoate transferase (n-C16:0) (extracellular membrane)
   H+ + Hexadecanoate (n-C16:0) + KDO(2)-lipid (A) => H2O + Hepta-acylated KDO(2)-lipid (A)  (extracellular space)
   Genes: pagP

39. Phosphoethanolamine transferase (c-C16:1)
   KDO(2)-lipid (A) + Phosphatidylethanolamine (dihexadec-9enoyl, n-C16:1) => 1,2-Diacyl-sn-glycerol (dihexadec-9-enoyl, n-C16:1) + Phosphoethanolamine KDO(2)-lipid (A)  (periplasm)
   Genes: eptB

40. Phosphoethanolamine lipid A transport via ABC system (periplasm to extracellular)
   ATP [cytosol] + Phosphoethanolamine KDO(2)-lipid (A) [periplasm] + H2O [cytosol] => ADP [cytosol] + Phosphoethanolamine KDO(2)-lipid (A) [extracellular space] + H+ [cytosol] + Phosphate [cytosol]
   Genes: lptA and lptB and lptC and lptF and lptG

41. Phosphoethanolamine transferase (c-C16:1)
   KDO(2)-lipid (A) + Phosphatidylethanolamine (dioctadec-11-enoyl, n-C18:1) => 1,2-Diacyl-sn-glycerol (dioctadec-11-enoyl, n-C18:1) + Phosphoethanolamine KDO(2)-lipid (A)  (periplasm)
   Genes: eptB

42. Endotoxin Synthesis (palmitoleoyl ACP)
   Cis-hexadec-9-enoyl-[acyl-carrier protein] (n-C16:1) + KDO(2)-lipid IV(A) => Acyl carrier protein + KDO(2)-lipid IV(A) with palmitoleoyl  (cytosol)
   Genes: lpxP

43. Endotoxin Synthesis (myristoyl transferase)
   KDO(2)-lipid IV(A) with palmitoleoyl + Myristoyl-ACP (n-C14:0ACP) => Acyl carrier protein + Cold adapted KDO(2)-lipid (A)  (cytosol)
   Genes: lpxM

44. Lipid (cold) A transport via ABC system (periplasm)
   ATP [cytosol] + H2O [cytosol] + Cold adapted KDO(2)-lipid (A) [cytosol] => ADP [cytosol] + H+ [cytosol] + Cold adapted KDO(2)-lipid (A) [periplasm] + Phosphate [cytosol]
   Genes: msbA

45. Cold lipid A transport via ABC system (periplasm to extracellular)
   ATP [cytosol] + H2O [cytosol] + Cold adapted KDO(2)-lipid (A) [periplasm] => ADP [cytosol] + H+ [cytosol] + Cold adapted KDO(2)-lipid (A) [extracellular space] + Phosphate [cytosol]
   Genes: lptA and lptB and lptC and lptF and lptG

46. O16 antigen (x4) core oligosaccharide lipid A transport via ABC system (periplasm to extracellular)
   ATP [cytosol] + H2O [cytosol] + (O16 antigen)x4 core oligosaccharide lipid A [periplasm] => ADP [cytosol] + H+ [cytosol] + (O16 antigen)x4 core oligosaccharide lipid A [extracellular space] + Phosphate [cytosol]
   Genes: lptA and lptB and lptC and lptF and lptG

47. Glucosyltransferase II (LPS O16 antigen biosynthesis)
   Galactofuranosyl-glucosyl-O-acetyl-rhamanosyl-N-acetylglucosamyl-undecaprenyl diphosphate + UDPglucose => H+ + O16 antigen undecaprenyl diphosphate + UDP  (cytosol)

48. Sedoheptulose 7-phosphate isomerase, EC 5.3.1.28
   Sedoheptulose 7-phosphate => D-Glycero-D-manno-heptose 7-phosphate  (cytosol)
   Genes: lpcA

49. D-glycero-D-manno-heptose 7-phosphate kinase
   ATP + D-Glycero-D-manno-heptose 7-phosphate => ADP + D-Glycero-D-manno-heptose 1,7-bisphosphate + H+  (cytosol)
   Genes: rfaE

50. D-glycero-D-manno-heptose 1,7-bisphosphate phosphatase
   D-Glycero-D-manno-heptose 1,7-bisphosphate + H2O => D-Glycero-D-manno-heptose 1-phosphate + Phosphate  (cytosol)
   Genes: gmhB

51. D-glycero-D-manno-hepose 1-phosphate adenyltransferase, EC 2.7.7.70
   ATP + D-Glycero-D-manno-heptose 1-phosphate + H+ => ADP-D-glycero-D-manno-heptose + Diphosphate  (cytosol)
   Genes: rfaE

52. ADP-D-glycero-D-manno-heptose epimerase, EC 5.1.3.20
   ADP-D-glycero-D-manno-heptose => ADP-L-glycero-D-manno-heptose  (cytosol)
   Genes: gmhD

53. UDP-glucuronate C-4'' decarboxylase, EC 1.1.1.305
   Nicotinamide adenine dinucleotide + UDP-D-glucuronate => CO2 + Nicotinamide adenine dinucleotide - reduced + UDP-4-keto-pyranose  (cytosol)
   Genes: arnA

54. UDP-4''-ketopentose:UDP-4-amino-4-deoxy-L-arabinose aminotransferase, EC 2.6.1.87
   L-Glutamate + UDP-4-keto-pyranose <=> 2-Oxoglutarate + Uridine 5''-diphospho-{beta}-4-deoxy-4-amino-L-arabinose  (cytosol)
   Genes: arnB

55. UDP-L-Ara4N formyltransferase, EC 2.1.2.13
   10-Formyltetrahydrofolate + Uridine 5''-diphospho-{beta}-4-deoxy-4-amino-L-arabinose => H+ + 5,6,7,8-Tetrahydrofolate + Uridine 5''-diphospho-{beta}-4-deoxy-4-formamido-L-arabinose  (cytosol)
   Genes: arnA

56. Glucosyltransferase I LPS R1 core synthesis
   R1 glucosyl inner core oligosaccharide lipid A + UDPglucose => R1 glucosyl glucosyl inner core oligosaccharide lipid A + H+ + UDP  (cytosol)
   Genes: waaV

57. Galactosyltransferase I  LPS R1 core synthesis
   R1 glucosyl glucosyl glucosyl inner core oligosaccharide lipid A + UDPgalactose => R1 galactosyl glucosyl glucosyl glucosyl inner core oligosaccharide lipid A + H+ + UDP  (cytosol)
   Genes: waaT

58. Galactosyltransferase II  LPS R1 core synthesis
   R1 galactosyl glucosyl glucosyl glucosyl inner core oligosaccharide lipid A + UDPgalactose => Core oligosaccharide lipid A + H+ + UDP  (cytosol)
   Genes: waaW

59. Core oligosaccharide lipid A transport via ABC system (periplasm)
   ATP [cytosol] + Core oligosaccharide lipid A [cytosol] + H2O [cytosol] => ADP [cytosol] + Core oligosaccharide lipid A [periplasm] + H+ [cytosol] + Phosphate [cytosol]
   Genes: msbA

60. Core oligosaccharide lipid A transport via ABC system (periplasm to extracellular)
   ATP [cytosol] + Core oligosaccharide lipid A [periplasm] + H2O [cytosol] => ADP [cytosol] + Core oligosaccharide lipid A [extracellular space] + H+ [cytosol] + Phosphate [cytosol]
   Genes: lptA and lptB and lptC and lptF and lptG

61. Core oligosaccharide lipid A:hexadecanoate transferase (n-C16:0) (extracellular membrane)
   Core oligosaccharide lipid A + H+ + Hexadecanoate (n-C16:0) => H2O + Hepta-acylated core oligosaccharide lipid A (E. coli)  (extracellular space)
   Genes: pagP

62. LPS heptose kinase II  LPS core synthesis
   ATP + Heptosyl phospho heptosyl heptosyl kdo2 lipidA with laurate => ADP + H+ + R1 inner core oligosaccharide lipid A E coli with laurate  (cytosol)
   Genes: waaY

63. Glucosyltransferase I LPS R1 core synthesis
   R1 glucosyl inner core oligosaccharide lipid A with laurate + UDPglucose => R1 glucosyl glucosyl inner core oligosaccharide lipid A with laurate + H+ + UDP  (cytosol)
   Genes: waaV

64. Galactosyltransferase I  LPS R1 core synthesis
   R1 glucosyl glucosyl glucosyl inner core oligosaccharide lipid A with laurate + UDPgalactose => R1 galactosyl glucosyl glucosyl glucosyl inner core oligosaccharide lipid A with laurate + H+ + UDP  (cytosol)
   Genes: waaT

65. Galactosyltransferase II  LPS R1 core synthesis
   R1 galactosyl glucosyl glucosyl glucosyl inner core oligosaccharide lipid A with laurate + UDPgalactose => Core oligosaccharide lipid A with laurate + H+ + UDP  (cytosol)
   Genes: waaW

66. Phosphoethanolamine lipid IVa transport via vector periplasm to extracellular
   Periplasmic lipid A binding protein + 1' Phosphoethanolamin lipidIVa => 1' Phosphoethanolamin lipidIVa  (periplasm)
   Genes: (lptB and lptF and lptG) or (lptB and lptF and lptG and lptC)

67. Phosphoethanolamine lipid IVa transport via vector periplasm to extracellular
   1' Phosphoethanolamin lipidIVa [periplasm] => Periplasmic lipid A binding protein [periplasm] + 1' Phosphoethanolamin lipidIVa [extracellular space]
   Genes: lptD and lptE

Genes: lptA, lptB, lptC, lptF, lptG, gmhD, lpxT, msbA, wzyE, wzzE, wzxE, lpxL, lpxM, lpxP, waaG, waaO, waaP, waaY, waaC, waaF, waaQ, kdsB, kdsC, kdsA, pagP, arnT, lpxB, rfaE, gmhB, waaA, eptB, lpcA, lpxK, arnD, arnC, lpxH, lpxD, acpP, lpxA, arnA, arnB, waaV, waaT, waaW, lpxC, arnE, arnF, lptD, lptE